Pathway figure: Metabolism of F-araAMP in normal and tumoural cells subjected to Escherichia coli PNP (ePNP)/F-araAMP GDEPT
Paper: Purine-Metabolising Enzymes and Apoptosis in Cancer. Marcella Camici, et al. Cancers (Basel). 2019 Sep;11(9):1354. PMC6769685, F4
Possible Homo sapiens genes, matched automatically to the figure's text: PNP, SLC27A1

Caption: Metabolism of F-araAMP in normal and tumoural cells subjected to Escherichia coli PNP (ePNP)/F-araAMP GDEPT. 9-β-arabinofuranosyl-2-fluoroadenosine 5’-monophoaphate (F-araAMP) is cleaved by plasma phosphatases into 9-β-arabinofuranosyl-2-fluoroadenine (F-araAde), which enters both normal and tumoural cells. Inside the cell, it is activated to the monophosphate by cellular deoxycytidine kinase (dCK). In tumour cells, the presence of ePNP allows for an additional activation pathway, which proceeds through a phosphorolytic cleavage to give 2-fluoroadenine (F-Ade), which is activated by cellular adenine phosphoribosyltransferase (APRT). Through the action of ribonucleotide reductase (RR), F-ADP is converted to the respective deoxynucleotide, thus interfering also on DNA synthesis. GDEPT: gene-directed enzyme prodrug therapy.
